A compound

## Properties
  Formula: C25H39NO3
  Exact mass: 401.293
  Mol weight: 401.5821

## Classification
  Lipids > PK  Polyketides > PK14 Non-ribosomal peptide/polyketide hybrids

This compound is Myxalamid B.
KEGG compound C12159

## Cross-references
  CAS: 86934-10-3
  PubChem: 14306
  ChEBI: 31873
  NIKKAJI: J2.511.700J
